CNGA3: pathway-derived functional interactions
Reactome functional interaction network. Organism: Homo sapiens.

CNGA3 is acted on by [activation] GNAT2, PDE6C, PDE6H.
CNGA3 is functionally linked, without direction, to [same complex] CNGB3.